Pathway: chlorophyll biosynthesis
Organism: Anabaena variabilis

Class: Porphyrin-containing compound metabolism

Member: Magnesium-chelatase subunit ChlI, gene chlI, UniProt Q44498, EC 6.6.1.1
  protoporphyrin IX + Mg(2+) + ATP + H2O = Mg-protoporphyrin IX + ADP + phosphate + 3 H(+) [RHEA:13961]
  Function: Involved in chlorophyll biosynthesis; introduces a magnesium ion into protoporphyrin IX to yield Mg-protoporphyrin IX.
